MTRNR2L5 (MT-RNR2-like 5)
Signalling relations curated in SPIKE. Organism: Homo sapiens.

Member of: Humanin (family)